Regulon: TPP regulon
Species: Streptomyces coelicolor A3(2)
Database: RegPrecise 3
Biological process: Thiamine biosynthesis
Effector: Thiamine pyrophosphate
Regulator family: RF00059
Regulog: TPP - Streptomycetaceae
Regulator type: RNA regulatory element
Size: 7 genes in 3 operons
Method: comparative genomics reconstruction; positions are relative to the first gene's start codon

Regulated operons:
Operon thiB-thiP-thiQ
  Element: TATTCCGACAGGGGA... at -184 (score 51.2)
  thiB (SCO5646): Thiamin ABC transporter, substrate-binding component
  thiP (SCO5647): Thiamin ABC transporter, transmembrane component
  thiQ (SCO5648): Thiamin ABC transporter, ATPase component
Operon thiO-thiS-thiG
  Element: AAGGCACTCGCGGGA... at -108 (score 50.4)
  thiO (SCO2107): Glycine oxidase ThiO (EC 1.4.3.19)
  thiS (SCO2108): Sulfur carrier protein ThiS
  thiG (SCO2109): Thiazole biosynthesis protein ThiG
Operon thiC
  Element: TGCGTCGACCGCCGA... at -54 (score 22.8)
  thiC (SCO3928): Thiamin biosynthesis protein ThiC
